MNXR132490: kynurenine--oxoglutarate transaminase

Reaction: alpha-aminobutyric acid (MNXM15850) + glyoxylate (MNXM69) = succinate semialdehyde (MNXM172) + glycine (MNXM29)
Mass and charge balanced.
Compounds:
- alpha-aminobutyric acid (MNXM15850; chebi:35621), C4H9NO2, charge 0, SMILES CCC(N)C(=O)O
- glyoxylate (MNXM69; chebi:36655), C2HO3, charge -1, SMILES O=CC(=O)[O-]
- succinate semialdehyde (MNXM172; chebi:57706), C4H5O3, charge -1, SMILES O=CCCC(=O)[O-]
- glycine (MNXM29; chebi:57305), C2H5NO2, charge 0, SMILES [NH3+]CC(=O)[O-]
EC numbers: 2.6.1.7 (kynurenine--oxoglutarate transaminase)

The same reaction in each source database:
- SABIO-RK 13952: Glyoxylate + Aminobutyrate = Glycine + Succinate semialdehyde
